Organism: Homo sapiens
EC: 6.3.4.2

## Reactions catalysed
Uridine triphosphate + Adenosine triphosphate => Cytidine triphosphate + Adenosine diphosphate + Phosphate + dCTP

## Function
Catalyzes the ATP-dependent amination of UTP to CTP with either L-glutamine or ammonia as the source of nitrogen.

Enzyme or complex: CTP synthase 1 (CTPS1, UniProt P17812)